Model for MAA Biosynthesis Pathway in C. crispusPWY-7751: shinorine biosynthesis pathway
Inferring Biochemical Reactions and Metabolite Structures to Understand Metabolic Pathway Drift. Arnaud Belcour, et al. iScience. 2020 Feb 21;23(2):100849. PMC6997860, F4

A Model for MAA Biosynthesis Pathway in C. crispusPWY-7751: shinorine biosynthesis pathway. The figure legend details the various data sources integrated to infer the pathways. Stars indicate reactions, and squares indicate molecules. In light blue boxes: reactions and metabolites inferred through Pathmodel.

Automatic matches of the figure's words to Homo sapiens gene names (unchecked): APP, SUCLA2, C3, NR4A1, HMOX1, BCOR, PNMA1
